Data on one enzyme class from the literature (BRENDA) (part 2 of 2)
Reaction: L-glutamate 1-semialdehyde = 5-aminolevulinate

pH optimum:
- 7.2; Chlamydomonas reinhardtii [Jahn 1991]
- 7.9 (assay at); Corynebacterium glutamicum [Ramzi 2015]
- 8 (broad); Hordeum vulgare [Kannangara 1978]

pH range:
- 6.5-8 (pH 6.5: about 30% of maximal activity, pH 8.0: about 50% of maximal activity); Chlamydomonas reinhardtii [Jahn 1991]
- 6.7-8.8 (pH 6.7: about 45% of maximal activity, pH 8.8: about 90% of maximal activity); Hordeum vulgare [Kannangara 1978]

Temperature optimum:
- 30 °C; Hordeum vulgare [Kannangara 1978]

Temperature range:
- 14-30 °C (14°C: 41% of maximal activity, 22°C: 76.4% of maximal activity); Hordeum vulgare [Kannangara 1978]

Crystal structure:
- in complex with pyridoxamine 5'-phosphate, hanging drop vapor diffusion method, using 0.1 M Bicine pH 8.5, 30% (w/v) PEG 3350, at 23°C; Bacillus subtilis [Ge 2010]
- purified recombinant detagged enzyme, sitting drop vapour diffusion method, mixing of 0.001 ml of 8 mg/ml protein in 20 mM Tris-HCl, pH 7.5, and 200 mM NaCl, with 0.001 ml of reservoir solution containing 0.15 M potassium bromide, and 30% w/v PEG 2000 MME, and equilibration against 0.2 ml reservoir solution, X-ray diffraction structure determination and analysis at 1.25 A resolution; Arabidopsis thaliana [Song 2016]
- purified recombinant His-tagged wild-type enzyme and enzyme mutant K286A in complex with pyridoxamine 5'-phosphate cofactor, mixing of 10 mg/ml protein in 20 mM Tris, 200 mM NaCl, pH 8.0, with an equal volume of reservoir solution consisting of 0.2M ammonium sulfate, 0.1 M Bis-Tris, pH 6.5, and 25% PEG 3350 for the wild-type enzyme, and of 0.1 M Tris, pH 8.5, and 25% PEG3350 for the mutant enzyme, 20°C, 1 week, X-ray diffraction structure determination and analysis at 1.44-1.57 A resolution; Pseudomonas aeruginosa [Li 2018]
- wild type enzyme and mutant enzyme M248I are crystallized by the vapor diffusion method, using 11.5% (w/v) PEG 8.000 and 150 mM magnesium acetate, pH 6.8; Synechococcus sp. [Orriss 2010]
- wild-type and mutant enzyme Lys272Ala; Synechococcus sp. [Henning 1994]

Cloning:
- expressed in Escherichia coli; Synechococcus sp. [Orriss 2010]
- expressed in Escherichia coli BL21(DE3) cells; Bacillus subtilis [Ge 2010]
- expressed in Escherichia coli DEX cells; Escherichia coli [Kang 2011]
- expression in Escherichia coli; Hordeum vulgare, Synechococcus sp., Propionibacterium freudenreichii, Xanthomonas campestris, Brassica napus, Bacillus subtilis [Berry-Lowe 1992, Grimm 1990, Smith 1991, Murakami 1993a, Murakami 1993b, Smith 1998, Tsang 2003, Lv 2006, Stetefeld 2006]
- gene AtGSA1, recombinant expression of His6-tagged enzyme lacking the N-terminal plastid-targeting sequences in Escherichia coli strain BL21(DE3); Arabidopsis thaliana [Song 2016]
- gene hemL from Corynebacterium glutamicum, recombinant co-expression with gene hemA, encoding the glutamyl t-RNA reductase, from Salmonella typhimurium strain LT2, in Corynebacterium glutamicum strain ATCC 13032 in an operon under the control of trc promoter, and transcription is terminated with the rrnBT1T2 terminator, subcloning of hemL in Escherichia coli strain BL21(DE3); Corynebacterium glutamicum [Ramzi 2015]
- gene pa4088, recombinant expression of His-tagged wild-type and mutant enzymes in Escherichia coli strain BL21(DE3); Pseudomonas aeruginosa [Li 2018]
- mutant enzyme Lys265Arg, overexpression; Escherichia coli [Ilag 1992]
- wild-type enzyme and gabaculine-resistant mutant enzyme, overexpression in Escherichia coli; Synechococcus sp. [Smith 1992a]

Purification:
- nickel-chelating resin column chromatography and Superdex 200 gel filtration; Bacillus subtilis [Ge 2010]
- partial; Hordeum vulgare [Kannangara 1978]
- recombinant enzyme; Hordeum vulgare, Bacillus subtilis [Berry-Lowe 1992, Lv 2006]
- recombinant GSA-AT; Brassica napus [Tsang 2003]
- recombinant GSAT; Synechococcus sp. [Smith 1998]
- recombinant His-tagged wild-type and mutant enzymes from Escherichia coli strain BL21(DE3) by nickel affinity chromatography and gel filtration; Pseudomonas aeruginosa [Li 2018]
- recombinant His6-tagged enzyme from Escherichia coli strain BL21(DE3) by nickel affinity chromatography, removal of the His-tag through TEV protease, followed by gel filtration, and ultrafiltration; Arabidopsis thaliana [Song 2016]
- wild-type enzyme and gabaculine-resistant mutant enzyme; Synechococcus sp. [Smith 1992a]

Enzyme: EC 5.4.3.8: glutamate-1-semialdehyde 2,1-aminomutase.
Names used:
- AtGSA1; Arabidopsis thaliana [Song 2016]
- glutamate-1-semialdehyde amino-transferase; Corynebacterium glutamicum [Ramzi 2015]
- glutamate-1-semialdehyde aminomutase; Synechococcus sp., Bacillus subtilis [Orriss 2010, Ge 2010, Campanini 2013]
- Glutamate-1-semialdehyde aminotransferase; Bacillus subtilis, Escherichia coli, Arabidopsis thaliana [Ge 2010, Kang 2011, Song 2016]
- glutamate-1-semialdehyde-2,1-aminomutase; Arabidopsis thaliana [Song 2016]
- glutamate-1-semialdehyde-aminomutase; Pseudomonas aeruginosa [Li 2018]
- GSA-AT; Brassica napus, Bacillus subtilis, Arabidopsis thaliana [Tsang 2003, Ge 2010, Song 2016]
- GSA1; Arabidopsis thaliana [Song 2016]
- GSAM; Synechococcus sp., Bacillus subtilis, Arabidopsis thaliana [Orriss 2010, Ge 2010, Campanini 2013, Song 2016]
- GSAT; Synechococcus sp. [Smith 1998]
- HemL; Escherichia coli, Corynebacterium glutamicum [Kang 2011, Ramzi 2015]
- PA4088; Pseudomonas aeruginosa [Li 2018]
- protein PA4088; Pseudomonas aeruginosa [Li 2018]

References:
[Kannangara 1978] Kannangara, C.G.; Gough, S.P. Biosynthesis of DELTA-aminolevulinate in greening barley leaves: glutamate 1-semialdehyde aminotransferase (1978), Carlsberg Res. Commun., 43, 185-194.
[Henning 1994] Henning, M.; Grimm, B.; Jenny, M.; Muller, R.; Jansonius, J.N. Crystallization and preliminary X-ray analysis of wild-type and K272A mutant glutamate 1-semialdehyde aminotransferase from Synechococcus (1994), J. Mol. Biol., 242, 591-594.
[Berry-Lowe 1992] Berry-Lowe, S.L.; Grimm, B.; Smith, M.A.; Kannangara, C.G. Purification and characterization of glutamate 1-semialdehyde aminotransferase from barley expressed in Escherichia coli (1992), Plant Physiol., 99, 1597-1603.
[Smith 1992a] Smith, M.A.; Grimm, B. Gabaculine resistance of Synechococcus glutamate 1-semialdehyde aminotransferase (1992), Biochemistry, 31, 4122-4127.
[Ilag 1992] Ilag, L.L.; Jahn, D. Activity and spectroscopic properties of the Escherichia coli glutamate 1-semialdehyde aminotransferase and the putative active site mutant K265R (1992), Biochemistry, 31, 7143-7151.
[Jahn 1991] Jahn, D.; Chen, M.W.; Söll, D. Purification and functional characterization of glutamate-1-semialdehyde aminotransferase from Chlamydomonas reinhardtii (1991), J. Biol. Chem., 266, 161-167.
[Grimm 1990] Grimm, B. Primary structure of a key enzyme in plant tetrapyrrole synthesis glutamate 1-semialdehyde aminotransferase (1990), Proc. Natl. Acad. Sci. USA, 87, 4169-4173.
[Smith 1991] Smith, M.A.; Kannangara, C.G.; Grimm, B.; von Wettstein, D. Characterization of glutamate-1-semialdehyde aminotransferase of Synechococcus. Steady-state kinetic analysis (1991), Eur. J. Biochem., 202, 749-757.
[Murakami 1993a] Murakami, K.; Hashimoto, Y.; Murooka, Y. Cloning and characterization of the gene encoding glutamate 1-semialdehyde 2,1-aminomutase, which is involved in delta-aminolevulinic acid synthesis in Propionibacterium freudenreichii (1993), Appl. Environ. Microbiol., 59, 347-350.
[Murakami 1993b] Murakami, K.; Korbsrisate, S.; Asahara, N.; Hashimoto, Y.; Murooka, Y. Cloning and characterization of the glutamate 1-semialdehyde aminomutase gene from Xanthomonas campestris pv. phaseoli (1993), Appl. Microbiol. Biotechnol., 38, 502-506.
[Smith 1998] Smith, M.A.; King, P.J.; Grimm, B. Transient-state kinetic analysis of Synechococcus glutamate 1-semialdehyde aminotransferase (1998), Biochemistry, 37, 319-329.
[Tsang 2003] Tsang, E.W.; Hu, Z.; Chang, Q.; McGregor, D.I.; Keller, W.A. Expression of a Brassic napus glutamate 1-semialdehyde aminotransferase in Escherichia coli and characterization of the recombinant protein (2003), Protein Expr. Purif., 29, 193-201.
[Lv 2006] Lv, X.; Fan, J.; Ge, H.; Gao, Y.; Zhang, X.; Teng, M.; Niu, L. Cloning, expression, purification, crystallization and preliminary X-ray diffraction analysis of the glutamate-1-semialdehyde aminotransferase from Bacillus subtilis (2006), Acta Crystallogr. Sect. F, 62, 483-485.
[Stetefeld 2006] Stetefeld, J.; Jenny, M.; Burkhard, P. Intersubunit signaling in glutamate-1-semialdehyde-aminomutase (2006), Proc. Natl. Acad. Sci. USA, 103, 13688-13693.
[Orriss 2010] Orriss, G.L.; Patel, T.R.; Sorensen, J.; Stetefeld, J. Absence of a catalytic water confers resistance to the neurotoxin gabaculine (2010), FASEB J., 24, 404-414.
[Ge 2010] Ge, H.; Lv, X.; Fan, J.; Gao, Y.; Teng, M.; Niu, L. Crystal structure of glutamate-1-semialdehyde aminotransferase from Bacillus subtilis with bound pyridoxamine-5-phosphate (2010), Biochem. Biophys. Res. Commun., 402, 356-360.
[Kang 2011] Kang, Z.; Wang, Y.; Gu, P.; Wang, Q.; Qi, Q. Engineering Escherichia coli for efficient production of 5-aminolevulinic acid from glucose (2011), Metab. Eng., 13, 492-498.
[Campanini 2013] Campanini, B.; Bettati, S.; di Salvo, M.L.; Mozzarelli, A.; Contestabile, R. Asymmetry of the active site loop conformation between subunits of glutamate-1-semialdehyde aminomutase in solution (2013), BioMed Res. Int., 2013, 353270.
[Song 2016] Song, Y.; Pu, H.; Jiang, T.; Zhang, L.; Ouyang, M. Crystal structure of glutamate-1-semialdehyde-2,1-aminomutase from Arabidopsis thaliana (2016), Acta Crystallogr. Sect. F, 72, 448-456 .
[Li 2018] Li, S.; Lou, X.; Xu, Y.; Teng, X.; Che, S.; Liu, R.; Bartlam, M. Crystal structure of a glutamate-1-semialdehyde-aminomutase from Pseudomonas aeruginosa PAO1 (2018), Biochem. Biophys. Res. Commun., 500, 804-809 .
[Ramzi 2015] Ramzi, A.B.; Hyeon, J.E.; Kim, S.W.; Park, C.; Han, S.O. 5-Aminolevulinic acid production in engineered Corynebacterium glutamicum via C5 biosynthesis pathway (2015), Enzyme Microb. Technol., 81, 1-7 .